Caption: Fourteen differentially expressed unigenes (DEGs) involved in phenylpropanoid biosynthesis and peroxisome pathway showed a comprehensive pathway in response to increase of superoxide. PSI: photosystem I, SOD: superoxide dismutase, ICDH: isocitrate dehydrogenase, CAT: catalase, ROS: reactive oxygen species.
Paper: Transcriptome Analysis of Two Species of Jute in Response to Polyethylene Glycol (PEG)- induced Drought Stress. Zemao Yang, et al. Sci Rep. 2017;7:16565. PMC5707433, Figure 4
Pathway figure: Fourteen differentially expressed unigenes (DEGs) involved in phenylpropanoid biosynthesis and peroxisome pathway showed a comprehensive pathway in response to increase of superoxide
